Enzyme: DCAF1 (DDB1 and CUL4 associated factor 1)
Species: Homo sapiens
Database: iPTMnet

Substrates (phosphorylation sites) (11):
- H2AC20 (H2A clustered histone 20): T121 (UniProt); PMID 15078818
- H2AC18 (H2A clustered histone 18): T121 (UniProt); PMID 15078818
- H2AC7 (H2A clustered histone 7): T121 (UniProt); PMID 15078818
- H2AC4 (H2A clustered histone 4): T121 (UniProt); PMID 15078818
- H2AC25 (H2A clustered histone 25): T121 (UniProt); PMID 15078818
- H2AC14 (H2A clustered histone 14): T121 (UniProt); PMID 15078818
- H2AC1 (H2A clustered histone 1): T121 (UniProt); PMID 15078818
- H2AC21 (H2A clustered histone 21): T121 (UniProt); PMID 15078818
- H2AC6 (H2A clustered histone 6): T121 (UniProt); PMID 15078818
- H2AC12 (H2A clustered histone 12): T121 (UniProt); PMID 15078818
- H2AC11 (H2A clustered histone 11): T121 (UniProt); PMID 15078818
